Reaction: sn-glycerol 3-phosphate (MNXM66) + 15 Phosphatidylglycerol (MNXM725992) + 15 H2O (WATER) = 15 1,2-Diacyl-sn-glycerol (MNXM738571) + (glycerol phosphate)(16) (MNXM9485)
Not balanced or not checked.
Compounds:
- sn-glycerol 3-phosphate (MNXM66; chebi:57597), C3H7O6P, charge -2, SMILES O=P([O-])([O-])OC[C@H](O)CO
- Phosphatidylglycerol (MNXM725992; seedM:cpd11652), C8H12O10P*2, charge -1, SMILES [*]C(=O)OC[C@H](COP(=O)([O-])OC[C@@H](O)CO)OC([*])=O
- H2O (WATER; mnx:WATER), H2O, charge 0, SMILES [H]O[H]
- 1,2-Diacyl-sn-glycerol (MNXM738571; seedM:cpd11423), C5H6O5*2, charge 0, SMILES [*]C(=O)OCC(CO)OC([*])=O
- (glycerol phosphate)(16) (MNXM9485; seedM:cpd16239)

The same reaction in each source database:
- ModelSEED: 15 H2O + Glycerol-3-phosphate + 15 Phosphatidylglycerol = 15 1,2-Diacyl-sn-glycerol + (glycerol phosphate)(16)

Names: rll_510

Source identifiers: ModelSEED rxn11313
MetaNetX MNXR136610
